Complex: MAML2-RBP-Jkappa-Notch1 complex
Species: Mammalia
Database: CORUM
Functions: regulation of RNA biosynthetic process; regulation of transcription, DNA-templated; DNA binding; Notch signaling pathway; nucleus
Purification: coimmunoprecipitation
Reference: PMID 12370315

Subunits (3):
- NOTCH1: Neurogenic locus notch homolog protein 1
- Maml2: Maml2 protein
- Rbpj: Recombining binding protein suppressor of hairless
